CTP biosynthesis via salvage pathway in Clostridium perfringens (strain 13 / Type A)

Class: Pyrimidine metabolism

Sub-pathway: CTP from cytidine
Step 1 of 3: Uridine kinase, gene udk (CPE1770), UniProt Q8XJI6, EC 2.7.1.48
  uridine + ATP = UMP + ADP + H(+) [RHEA:16825]
  cytidine + ATP = CMP + ADP + H(+) [RHEA:24674]
  Location: Cytoplasm
  Evidence for the pathway: by sequence model
